Organism: Homo sapiens

Regulation collected from pathway and interaction resources:
- LYN (Tyrosine-protein kinase Lyn) activates [this gene product] [Adhesome, RLIMS-P, SIGNOR, dbPTM, iPTMnet, phosphoELM; PMID 17640867, 20543562]
- PTK2B (Protein-tyrosine kinase 2-beta) acts on [this gene product] [Adhesome, HINT, HPRD, PhosphoPoint, Wang; PMID 9565592, 26866573]
- AR (Androgen receptor) regulates transcription of [this gene product] [HTRIdb; PMID 20610535]
- FOXP3 (Forkhead box protein P3) regulates transcription of [this gene product] [HTRIdb; PMID 20554955]
- STAT6 (Signal transducer and activator of transcription 6) regulates transcription of [this gene product] [PAZAR; PMID 21828071]
- Phosphorylation at Tyr72 by LYN [KEA, RLIMS-P, SIGNOR, dbPTM; PMID 17640867, 20543562]
- Binding partners, no direction known: GIT1 [Adhesome, HINT, Wang; PMID 12674328, 17467235, 33961781]; HOXA1 [HPRD, SPIKE; PMID 16189514]; HOXC9 [HuRI, IntAct; PMID 25416956, 31515488, 32296183]; IKBKG [InnateDB, Lit-BM-17; PMID 20098747]; IMP3 [HPRD, SPIKE; PMID 16189514]; ITGA4 [Adhesome, HPRD; PMID 10604475]; LIMS1 [Adhesome, HPRD, SPIKE; PMID 16189514]; LMO1 [HuRI, IntAct; PMID 25416956, 32296183]; PHF21A [HPRD, SPIKE; PMID 16189514]; PLEKHH2 [HINT, IntAct; PMID 33961781, 25416956]; POM121 [HPRD, HuRI, SPIKE; PMID 16189514, 16713569]; PTK2 [Adhesome, HINT, HPRD, IntAct; PMID 18497331, 21900206, 33961781]; PTPN12 [Adhesome, HPRD, Wang; PMID 12674328, 15786712]; SRC [Adhesome, Wang; PMID 16914530]; VCL [Adhesome, HuRI; PMID 21516116]; ZNF426 [HPRD, SPIKE; PMID 16189514]

Intercellular roles and location: intracellular, intracellular intercellular related, matrix adhesion, plasma membrane
NetPath pathways: Androgen receptor (AR); T Cell Receptor (TCR)

Target: LPXN
Identifier: O60711
Protein name: Leupaxin